butyl diglycol acetate
Homo sapiens, Comparative Toxicogenomics Database, MeSH C061482

Interactions in context:
- butyl diglycol acetate binds to and results in increased activity of ESR1 protein (PMID 27633901)
- butyl diglycol acetate binds to and results in decreased activity of PPARG protein (PMID 27633901)
- butyl diglycol acetate binds to and results in decreased activity of THRB protein (PMID 27633901)
